MNXR149965: reaction in the MetaNetX namespace

Reaction: gamma-carotene (MNXM1048) = Myxol (MNXM736626)
Not balanced or not checked.
Compounds:
- gamma-carotene (MNXM1048; chebi:27740), C40H56, charge 0, SMILES CC(C)=CCC/C(C)=C/C=C/C(C)=C/C=C/C(C)=C/C=C/C=C(C)/C=C/C=C(C)/C=C/C1=C(C)CCCC1(C)C
- Myxol (MNXM736626; chebi:80177), C40H56O3, charge 0, SMILES CC1=C(/C=C/C(C)=C/C=C/C(C)=C/C=C/C=C(C)/C=C/C=C(C)/C=C/C=C(C)/C=C/[C@H](O)C(C)(C)O)C(C)(C)C[C@H](O)C1

The same reaction in each source database:
- KEGG R07548: gamma-Carotene <=> Myxol
